RHEA:21688: polyvinyl-alcohol oxidase

Enzyme classification: EC 1.1.3.30, polyvinyl-alcohol oxidase
Equation: a polyvinyl alcohol + n O2 = an oxidized polyvinyl alcohol + n H2O2
Participants:
- a polyvinyl alcohol: POLYMER:12871; formula H2(C2H4O)n, charge (0)(0)n; polymer of CHEBI:17246
- n x O2 [dioxygen]: CHEBI:15379; formula O2, charge 0; SMILES O=O
- an oxidized polyvinyl alcohol: POLYMER:12870; formula H2(C2H2O)n, charge (0)(0)n; polymer of CHEBI:16571
- n x H2O2 [hydrogen peroxide]: CHEBI:16240; formula H2O2, charge 0; SMILES OO
Status: approved, chemically balanced.
Gene Ontology function: GO:0050209 polyvinyl-alcohol oxidase activity
Cross-references: MetaCyc POLYVINYL-ALCOHOL-OXIDASE-RXN; KEGG R03135

Literature: PMID:16346711, PMID:16347841
